butanoate fermentation (BRENDA pathway; reactions matched in BKMS-react)

1. (3R)-3-hydroxybutanoyl-CoA = crotonoyl-CoA + H2O
   enzyme: enoyl-CoA hydratase 2 (EC 4.2.1.119) [Homo sapiens HSD17B4; Mus musculus Hsd17b4; Saccharomyces cerevisiae S288C FOX2; Arabidopsis thaliana ECH2]; crotonobetainyl-CoA hydratase (EC 4.2.1.149) [Escherichia coli K-12 caiD]; short-chain-enoyl-CoA hydratase (EC 4.2.1.150); enoyl-CoA hydratase (EC 4.2.1.17) [Homo sapiens HADHA, ECHS1, EHHADH; Mus musculus Hadha, Echs1, Ehhadh; Escherichia coli K-12 fadB, fadJ, paaF; Arabidopsis thaliana AIM1, ECHIA, At4g16800, MFP2; Bacillus subtilis subsp. subtilis str. 168 fadB]; 3-hydroxybutyryl-CoA dehydratase (EC 4.2.1.55); 3-hydroxyacyl-[acyl-carrier-protein] dehydratase (EC 4.2.1.59) [Homo sapiens FASN, HTD2; Mus musculus Fasn; Saccharomyces cerevisiae S288C FAS1; Escherichia coli K-12 fabA, fabZ; Arabidopsis thaliana MTHD; Bacillus subtilis subsp. subtilis str. 168 fabZ]
   note: natural substrates
   ids: KEGG R03027,R05595; MetaCyc 3-HYDROXBUTYRYL-COA-DEHYDRATASE-RXN; SABIO-RK 2877,5195; BRENDA BR433,BS18665
2. butanoyl-CoA + phosphate = CoA + butanoyl phosphate
   enzyme: phosphate butyryltransferase (EC 2.3.1.19) [Bacillus subtilis subsp. subtilis str. 168 yqiS]; phosphate propanoyltransferase (EC 2.3.1.222); phosphate acetyltransferase (EC 2.3.1.8) [Escherichia coli K-12 eutD, pta; Bacillus subtilis subsp. subtilis str. 168 pta]
   note: natural substrates
   ids: KEGG R01174; MetaCyc PHOSPHATE-BUTYRYLTRANSFERASE-RXN; SABIO-RK 1411; BRENDA BR44017
3. butyryl-CoA + acetate = acetyl-CoA + butanoate
   enzyme: propionate CoA-transferase (EC 2.8.3.1); 5-hydroxypentanoate CoA-transferase (EC 2.8.3.14); acetate CoA-transferase (EC 2.8.3.8) [Escherichia coli K-12 atoA, atoD, ydiF]; butyrate-acetoacetate CoA-transferase (EC 2.8.3.9)
   note: natural substrates
   ids: KEGG R01179; MetaCyc R11-RXN; BRENDA BS358809
4. 2 acetyl-CoA = CoA + acetoacetyl-CoA
   enzyme: acetyl-CoA C-myristoyltransferase (EC 2.3.1.155) [Homo sapiens SCP2, ACAA1; Mus musculus Scp2, Acaa1a, Acaa1b]; acetyl-CoA C-acyltransferase (EC 2.3.1.16) [Homo sapiens HADHB, SCP2, ACAA1, ACAA2; Mus musculus Hadhb, Scp2, Acaa1a, Acaa1b, Acaa2; Saccharomyces cerevisiae S288C POT1; Escherichia coli K-12 fadA, fadI; Arabidopsis thaliana KAT1, PED1, KAT5; Bacillus subtilis subsp. subtilis str. 168 fadA]; [acyl-carrier-protein] S-acetyltransferase (EC 2.3.1.38) [Homo sapiens FASN; Mus musculus Fasn; Saccharomyces cerevisiae S288C FAS1]; acetyl-CoA C-acetyltransferase (EC 2.3.1.9) [Homo sapiens ACAT2, ACAA1, ACAT1, ACAA2; Mus musculus Acat2, Acaa1a, Acaa1b, Acat1, Acaa2; Saccharomyces cerevisiae S288C ERG10; Escherichia coli K-12 atoB, yqeF; Arabidopsis thaliana ACCT1, ACCT2; Bacillus subtilis subsp. subtilis str. 168 mmgA]; hydroxymethylglutaryl-CoA reductase (NADPH) (EC 1.1.1.34) [Homo sapiens HMGCR; Mus musculus Hmgcr; Saccharomyces cerevisiae S288C HMG1, HMG2; Arabidopsis thaliana HMG1, HMG2]
   note: natural substrates
   ids: KEGG R00238; MetaCyc ACETYL-COA-ACETYLTRANSFER-RXN; SABIO-RK 531; BRENDA BR44092
5. ATP + butanoate = ADP + butanoyl phosphate
   enzyme: acetate kinase (EC 2.7.2.1) [Escherichia coli K-12 ackA, eutP, eutQ; Bacillus subtilis subsp. subtilis str. 168 ackA]; branched-chain-fatty-acid kinase (EC 2.7.2.14); propionate kinase (EC 2.7.2.15) [Escherichia coli K-12 tdcD]; fatty acid kinase (EC 2.7.2.18); butyrate kinase (EC 2.7.2.7) [Bacillus subtilis subsp. subtilis str. 168 buk]
   note: natural substrates
   ids: KEGG R01688; MetaCyc BUTYRATE-KINASE-RXN; SABIO-RK 1808; BRENDA BR47829
6. acetoacetyl-CoA + NADPH + H+ = (3R)-3-hydroxybutyryl-CoA + NADP+
   enzyme: 3-oxoacyl-[acyl-carrier-protein] reductase (EC 1.1.1.100) [Homo sapiens CBR4, FASN; Mus musculus Cbr4, Fasn; Saccharomyces cerevisiae S288C OAR1, FAS2; Escherichia coli K-12 fabG; Arabidopsis thaliana At1g24360; Bacillus subtilis subsp. subtilis str. 168 fabG]; 3-hydroxybutyryl-CoA dehydrogenase (EC 1.1.1.157) [Bacillus subtilis subsp. subtilis str. 168 mmgB]; acetoacetyl-CoA reductase (EC 1.1.1.36)
   note: natural substrates
   ids: KEGG R01977,R05576; MetaCyc RXN-5901; SABIO-RK 5178; BRENDA BS188074,BS383049
Gene names in square brackets are Swiss-Prot proteins with that EC number.